Pathway figure: NAD+ biosynthetic and degradative enzymes
Paper: ACMSD: A Novel Target for Modulating NAD+ homeostasis. Jun Yoshino. Trends Endocrinol Metab. ;30(4):229-232. PMC6858840, Figure 1
Text mining of the figure suggests these Homo sapiens genes: NAPRT, NRK, NAMPT, QPRT, ACMSD, CD38, SARM1

Caption: In mammals, nicotinamide adenine dinucleotide (NAD+) homeostasis is regulated by multiple enzymes in de novo biosynthetic pathway starting from tryptophan, Preiss-Handler and salvage biosynthetic pathways starting from niacin (nicotinamide, nicotinic acid [NA], nicotinamide riboside [NR]), and degradative pathway. A new study by Palzer [] identified alpha-amino-beta-carboxy-muconate-semialdehyde decarboxylase (ACMSD) as an important regulator of NAD+ metabolism. ACMSD coverts aminocarboxymuconic semialdehyde (ACMS) into aminomuconic semialdehyde (AMS) in the de novo NAD+biosynthetic pathway. Increasing ACMSD expression shifts the balance from de novo NAD+ biosynthesis toward acetyl-CoA production, leading to the development of niacin-dependency.Aberration: IDO, indoleamine-pyrrole 2,3-dioxygenase; TDO, tryptophan 2,3-dioxygenase; QPRT, quinolinate phosphoribosyltransferase; NAMPT, nicotinamide phosphoribosyltransferase; NMNAT, nicotinamide mononucleotide adenylyltransferase; NRK, nicotinamide riboside kinase; NAPRT, nicotinic acid phosphoribosyltransferase; NAD+syn, NAD+ synthase; QA, quinolinic acid; NMN, nicotinamide mononucleotide; NaMN, nicotinic acid mononucleotide; NaAD+, nicotinic acid adenine dinucleotide; PARP, poly(ADP-ribose) polymerase; SARM1, sterile alpha and TIR motif containing 1; TCA cycle, tricarboxylic acid cycle.
